Pathway figure: Targeting Sphingolipid Metabolism as a Therapeutic Strategy in Cancer Treatment
Paper: Targeting Sphingolipid Metabolism as a Therapeutic Strategy in Cancer Treatment. Alhaji H. Janneh, et al. Cancers (Basel). 2022 May;14(9):2183. PMC9104917, F1
Possible Homo sapiens genes, matched automatically to the figure's text: POMP, NT5C3A, B3GNT2, KCNN4, KCNN2, PAPSS2, SPHK2, KCNN3, KCNN1, PAPSS1, MBTPS1, RBM14, KANK2, CACYBP, TP53INP1, TSACC, RBM14-RBM4

Caption: Sphingolipid metabolic pathways with selected inhibitors targeting enzymes. Ceramide, which is the intermediate molecule in sphingolipid metabolic pathway, can be formed either through de novo synthesis (green), sphingomyelin hydrolysis (blue), cerebrosides (orange), or salvage pathway (red). De novo synthesis starts with the functions of serine palmitoyltransferase (generates 3-keto sphinganine), 3-ketosphinganine reductase (generates sphinganine), (dihydro)ceramide synthases (generates dihydroceramide), and dihydroceramide desaturase (generates ceramide). The hydrolysis of sphingomyelin by the functions of sphingomyelinases can also generate ceramide (blue). Glucosylceramidase and β-galactosylceramidase can break down glucosylceramide and galactosylceramide, respectively, to generate ceramide (orange path). In the salvage pathway, ceramide synthases again can convert sphingosine to ceramide. In reverse, ceramide can be metabolized by ceramidases to generate sphingosine, which can then be phosphorylated to produce sphingosine-1-phosphate (S1P) by the functions of sphingosine kinases. S1P is broken down by the actions of S1P phosphatase to restore sphingosine or by S1P lyase functions, yielding ethanolamine 1-phosphate and C16 fatty aldehyde to exit the sphingolipid metabolic pathway. Sphingomyelin synthase transfers phosphorylcholine to ceramide from phosphatidylcholine (PC) to generate sphingomyelin and, thus, releasing diacylglycerol (DAG) []. Additionally, ceramide kinase functions to converts ceramide into ceramide-1-phosphate, while phosphatidate phosphatase functions to restore ceramide from ceramide-1-phosphate. In the generation of complex sphingolipids from ceramide, glucosylceramide synthase and ceramide galactosyltransferase produce glucosylceramide and galactosylceramide, respectively. Generation of glycosphingolipid series requires the synthesis of lactosylceramide from glucosylceramide (orange, dotted arrows). The enzymes can be inhibited by pharmacological inhibitors to regulate the sphingolipid metabolic pathway in both in vivo and in vitro studies. B4GALT6, beta-1,4-galactosyltransferase 6 []; GAL3ST1, galactosylceramide sulfotransferase; PDMP, 1-phenyl-2-decanoylamino-3-morpholino-1-propanol []; THI, 2-acetyl-5-tetrahydroxybutyl imidazole; DPO, 4-deoxy pyridoxine.
